MNXR151354: (R)-lactate hydro-lyase (adding N-acetyl-D-glucosamine 6-phosphate; N-acetylmuramate 6-phosphate-forming)

Reaction: N-acetyl-beta-D-muramate 6-phosphate (MNXM1104008) + H2O (WATER) = N-acetyl-beta-D-glucosamine 6-phosphate (MNXM1364174) + (R)-lactate (MNXM1371362)
Mass and charge balanced.
Compounds:
- N-acetyl-beta-D-muramate 6-phosphate (MNXM1104008; chebi:58721), C11H17NO11P, charge -3, SMILES CC(=O)N[C@@H]1[C@@H](O[C@H](C)C(=O)[O-])[C@H](O)[C@@H](COP(=O)([O-])[O-])O[C@H]1O
- H2O (WATER; mnx:WATER), H2O, charge 0, SMILES [H]O[H]
- N-acetyl-beta-D-glucosamine 6-phosphate (MNXM1364174; chebi:58826), C8H14NO9P, charge -2, SMILES CC(=O)N[C@@H]1[C@@H](O)[C@H](O)[C@@H](COP(=O)([O-])[O-])O[C@H]1O
- (R)-lactate (MNXM1371362; chebi:16004), C3H5O3, charge -1, SMILES C[C@@H](O)C(=O)[O-]
EC numbers: 4.2.1.126 (N-acetylmuramic acid 6-phosphate etherase)

The same reaction in each source database:
- KEGG R08555 ((R)-lactate hydro-lyase (adding N-acetyl-D-glucosamine 6-phosphate; N-acetylmuramate 6-phosphate-forming)): (R)-Lactate + N-Acetyl-D-glucosamine 6-phosphate <=> N-Acetylmuramic acid 6-phosphate + H2O
- MetaCyc RXN0-4641: N-acetyl-D-muramate 6-phosphate + H2O <=> N-acetyl-D-glucosamine 6-phosphate + (R)-lactate
- Rhea 24956: N-acetyl-beta-D-muramate 6-phosphate + H2O = N-acetyl-beta-D-glucosamine 6-phosphate + (R)-lactate
- Rhea 26410: N-acetyl-D-muramate 6-phosphate + H2O = N-acetyl-D-glucosamine 6-phosphate + (R)-lactate
- ModelSEED rxn08044 (N-acetylmuramate 6-phosphate hydro-lyase (N-acetyl-D-glucosamine 6-phosphate forming); (R)-lactate hydro-lyase (adding N-acetyl-D-glucosamine 6-phosphate; N-acetylmuramate 6-phosphate hydrolase; N-acetylmuramate 6-phosphate-forming); R08555): H2O + MurNAc 6-phosphate = D-Lactate + N-Acetyl-D-glucosamine 6-phosphate
- ModelSEED rxn15745 (N-acetylmuramate 6-phosphate hydro-lyase (N-acetyl-D-glucosamine 6-phosphate forming); MurNAc-6-P etherase; MurQ; N-acetylmuramic acid 6-phosphate etherase; R08555): H2O + N-Acetyl-beta-muramate 6-phosphate = D-Lactate + N-Acetyl-D-glucosamine 6-phosphate
